2,4-dinitrotoluene dioxygenase
EC 1.14.12.24
Class: Oxidoreductases > Acting on paired donors, with incorporation or reduction of molecular oxygen > With NADH or NADPH as one donor, and incorporation of two atoms of oxygen into the other donor
Systematic name: 2,4-dinitrotoluene,NADH:oxygen oxidoreductase (4,5-hydroxylating, nitrite-releasing)
Also called: dntA (gene name)

Reaction:
- 2,4-dinitrotoluene + NADH + O2 = 4-methyl-5-nitrocatechol + nitrite + NAD+

Reactions in KEGG:
- 2,4-Dinitrotoluene + NADH + Oxygen + H+ <=> 4-Methyl-5-nitrocatechol + NAD+ + Nitrite (R09233)

Substrates:
- 2,4-dinitrotoluene; NADH; O2

Products:
- 4-methyl-5-nitrocatechol; nitrite; NAD+

Pathways:
- Nitrotoluene degradation (map00633)
- Microbial metabolism in diverse environments (map01120)

Comment:
- This enzyme, characterized from the bacterium Burkholderia sp. strain DNT, is a member of the naphthalene family of bacterial Rieske non-heme iron dioxygenases. It comprises a multicomponent system, containing a Rieske [2Fe-2S] ferredoxin, an NADH-dependent flavoprotein reductase (EC 1.18.1.3, ferredoxin---NAD+ reductase), and an alpha3beta3 oxygenase. The enzyme forms a cis-dihydroxylated product that spontaneously rearranges to form a catechol with accompanying release of nitrite. It does not act on nitrobenzene. cf. EC 1.14.12.23, nitroarene dioxygenase.

Orthologs:
- naphthalene 1,2-dioxygenase subunit beta (nahAd, ndoC, K14580)
- naphthalene 1,2-dioxygenase subunit alpha (nahAc, ndoB, K14579)

History:
- EC 1.14.12.24 created 2015

References:
- Suen WC et al. 2,4-Dinitrotoluene dioxygenase from Burkholderia sp. strain DNT: similarity to naphthalene dioxygenase. J Bacteriol 178:4926-34 (1996) PMID:8759857
